RNA5SP441 (Homo sapiens): relations recorded in Comparative Toxicogenomics Database

RNA5SP441 is affected by sodium arsenite [PMID 34032870].